MNXR113613: CDP-2,3-bis-(O-geranylgeranyl)-sn-glycerol:L-serine 2,3-bis-(O-geranylgeranyl)-sn-glycerol phosphotransferase

Reaction: CMP + H(+) + archaetidylserine = CDP-2,3-bis-O-(geranylgeranyl)-sn-glycerol + L-serine
Mass and charge balanced.
EC numbers: 2.7.8.38 (archaetidylserine synthase)

The same reaction in each source database:
- KEGG R10255 (CDP-2,3-bis-(O-geranylgeranyl)-sn-glycerol:L-serine 2,3-bis-(O-geranylgeranyl)-sn-glycerol phosphotransferase): CDP-2,3-bis-(O-geranylgeranyl)-sn-glycerol + L-Serine <=> CMP + 2,3-Bis-(O-geranylgeranyl)-sn-glycero-1-phospho-L-serine
- MetaCyc RXN-9996: CDP-2,3-bis-O-geranylgeranyl-sn-glycerol + L-serine => 2,3-bis-O-geranylgeranyl-sn-glycero-1-phosphoserine + CMP + H+
- Rhea 35439: CDP-2,3-bis-O-(geranylgeranyl)-sn-glycerol + L-serine = archaetidylserine + CMP + H(+)
- ModelSEED rxn25971 (RXN-9996.c; CDP-2,3-bis-O-(geranylgeranyl)-sn-glycerol:L-serine 2,3-bis-O-(geranylgeranyl)-sn-glycerol phosphotransferase): L-Serine + CDP-2,3-bis-O-(geranylgeranyl)-sn-glycerol = CMP + H+ + archaetidylserine
